CEBPD
Type: protein
Organism: Homo sapiens
Identifier: P49716
Protein name: CCAAT/enhancer-binding protein delta

Targets:
1. CEBPD increases the expression of CCL20 by transcriptional regulation (indirect). PMID 23028973
2. CEBPD increases the expression of CXCL1 by transcriptional regulation (indirect). PMID 23028973
3. CEBPD increases the expression of IL23A by transcriptional regulation (indirect). PMID 23028973
4. CEBPD increases the expression of KLF5 by transcriptional regulation (indirect). PMID 16054042
5. CEBPD increases the expression of MSTN by transcriptional regulation (indirect). PMID 24011072
6. CEBPD increases the expression of PPARG by transcriptional regulation (indirect). PMID 10649448
7. CEBPD increases the expression of SOD1 by transcriptional regulation (indirect). PMID 20385105
8. CEBPD increases the expression of TNFAIP6 by transcriptional regulation (indirect). PMID 23028973